ALDH3A2: pathway-derived functional interactions
Reactome functional interaction network. Organism: Homo sapiens.

- ALDH3A2 acts on [catalysis, same complex, shared input] BAG6, GET4, SGTA, UBL4A.
- ALDH3A2 acts on and is acted on by [catalysis, same complex, shared input] GET3.
- ALDH3A2 acts on and is acted on by [catalysis, shared input] CYB5A, EMD, HMOX1, OTOF, SEC61B, SEC61G, SERP1, STX1A, STX5, UBE2J2, VAMP2, VAPA.
- ALDH3A2 is acted on by [expression control] TFAP2A.
- ALDH3A2 is functionally linked, without direction, to [same complex, shared input] CAMLG, GET1, PEX19, PEX3.